MNXR120091: reaction in the MetaNetX namespace

Reaction: NADH (MNXM10) + H(+) (MNXM1) + canthaxanthin (MNXM3938) + O2 (MNXM735438) = 2-hydroxycanthaxanthin (MNXM147728) + NAD(+) (MNXM8) + H2O (WATER)
Mass and charge balanced.
EC numbers: 1.14.13

The same reaction in each source database:
- MetaCyc RXN-16442: canthaxanthin + NADH + H+ + dioxygen => 2-hydroxycanthaxanthin + NAD+ + H2O
- ModelSEED rxn48555: NADH + O2 + H+ + Canthaxanthin = H2O + NAD + 2-hydroxycanthaxanthin
